Regulon: PaaR regulon
Species: Thermus aquaticus Y51MC23
Database: RegPrecise 3
Biological process: Phenylacetic acid degradation
Effector: Phenylacetyl-CoA
Regulator family: TetR
Regulator locus tag: TaqDRAFT_5253
Regulog: PaaR - Deinococcus-Thermus
Regulator type: Transcription factor
Regulation mode: repressor
Size: 13 genes in 2 operons
Method: comparative genomics reconstruction; positions are relative to the first gene's start codon

Regulated operons:
Operon livK-livH-livF-livM-paaI-paaK-paaY
  Site: GAAGCAAACGTTAGTTAG at -60 (score 4.8)
  livK (TaqDRAFT_5266): Putative branched-chain amino acid ABC transporter, substrate-binding component
  livH (TaqDRAFT_5265): Putative branched-chain amino acid ABC transporter, permease component
  livF (TaqDRAFT_5264): Putative branched-chain amino acid ABC transporter, permease component 2
  livM (TaqDRAFT_5263): Putative branched-chain amino acid ABC transporter, ATPase component
  paaI (TaqDRAFT_5262): Phenylacetic acid degradation protein PaaI, thioesterase
  paaK (TaqDRAFT_5261): Phenylacetate-coenzyme A ligase (EC 6.2.1.30)
  paaY (TaqDRAFT_5260): thioesterase superfamily protein
Operon paaR-paaA-paaB-paaC-paaD-paaZ
  Site: CTAACAAGCGATCGTTAG at -20 (score 6.4)
  paaR (TaqDRAFT_5253): Transcriptional regulator of phenylacetic acid degradation, TetR family
  paaA (TaqDRAFT_5254): Phenylacetate-CoA oxygenase, PaaA subunit
  paaB (TaqDRAFT_5255): Phenylacetate-CoA oxygenase, PaaB subunit
  paaC (TaqDRAFT_5256): Phenylacetate-CoA oxygenase, PaaC subunit
  paaD (TaqDRAFT_5257): Phenylacetate-CoA oxygenase, PaaD subunit
  paaZ (TaqDRAFT_5258): Aldehyde dehydrogenase (EC 1.2.1.3), PaaZ
